Organism: Homo sapiens

Ligands in cell-cell communication lists:
- CFC1 (Cryptic protein): listed by CellTalkDB, LRdb, OmniPath ligrecextra; PMID 32196115
- GDF1 (Embryonic growth/differentiation factor 1): listed by CellTalkDB, LRdb, OmniPath ligrecextra; PMID 32196115
- INHBA (Inhibin beta A chain): listed by CellTalkDB, LRdb, OmniPath ligrecextra; PMID 32196115
- INHBB (Inhibin beta B chain): listed by CellTalkDB, LRdb, OmniPath ligrecextra; PMID 32196115
- MTMR4 (Phosphatidylinositol-3,5-bisphosphate 3-phosphatase MTMR4): listed by CellTalkDB, LRdb, OmniPath ligrecextra; stimulation; PMID 20061380, 20704570, 23331499
- NODAL (Nodal homolog): listed by CellTalkDB, LRdb, OmniPath ligrecextra; PMID 32196115, 19688838, 21557273
- TGFB1 (Transforming growth factor beta-1 proprotein): listed by CellTalkDB, LRdb, OmniPath ligrecextra; stimulation; PMID 32196115, 21557273, 28756206, 24075003, 24485922, 26297431, 24899689
- RPS27A (Ubiquitin-ribosomal protein eS31 fusion protein): listed by LRdb, OmniPath ligrecextra
- TDGF1: listed by CellTalkDB, LRdb; PMID 32196115
- UBA52 (Ubiquitin-ribosomal protein eL40 fusion protein): listed by LRdb, OmniPath ligrecextra
- UBB (Polyubiquitin-B): listed by LRdb, OmniPath ligrecextra
- UBC (Polyubiquitin-C): listed by LRdb, OmniPath ligrecextra
- CRIPTO (Protein Cripto): listed by OmniPath ligrecextra; PMID 32196115

Receptor: SMAD3
Protein name: SMAD family member 3